The HQNO-bound Alternative Complex III (HAC3) Family (TC 3.D.14)
============================================================

Transporter Classification Database family. Class 3: Primary Active Transporters; subclass 3.D: Oxidoreduction-driven transporters.

The HQNO-bound Alternative Complex III (HAC3) Family The cryo-EM structure of HQNO-bound alternative complex III from the anoxygenic phototrophic bacterium Chloroflexus aurantiacus has been solved (Xin et al. 2024). All constituents known a dissimilar from those of Complex III from eikaryotes and proteobacteria, and consequently a novel family is assigned. Alternative complex III (ACIII) couples quinol oxidation and electron acceptor reduction with potential transmembrane proton translocation. It is compositionally and structurally different from the cytochrome bc1/b6f complexes but functionally replaces these enzymes in the photosynthetic and/or respiratory electron transport chains (ETCs) of many bacteria. However, the true compositions and architectures of ACIIIs have remained unclear, as do their structural and functional relevance in mediating the ETCs. Xin et al. 2024 determined cryogenic electron microscopy structures of photosynthetic ACIII isolated from Chloroflexus aurantiacus (CaACIIIp), in apo-form and in complexed form bound to a menadiol analog 2-heptyl-4-hydroxyquinoline-N-oxide. Besides 6 canonical subunits (ActABCDEF), the structures revealed conformations of 2 previously unresolved subunits, ActG and I, which contributed to the complex stability. The authors also elucidated the structural basis of menaquinol oxidation and subsequent electron transfer along the [3Fe-4S]-6 hemes wire to its periplasmic electron acceptors, using electron paramagnetic resonance, spectroelectrochemistry, enzymatic analyses, and molecular dynamics simulations. A unique insertion loop in ActE was shown to function in determining the binding specificity of CaACIIIp for downstream electron acceptors. This study broadens our understanding of the structural diversity and molecular evolution of ACIIIs, enabling further investigation of the (mena)quinol oxidoreductases-evolved coupling mechanism in bacterial energy conservation.